4-hydroxy-2-oxovalerate aldolase (EC 4.1.3.39): catalytic mechanism

4-hydroxy-2-ketovalerate aldolase catalyses the conversion of 4-hydroxy-2-ketovalerate to acetaldehyde and pyruvate. It associates tightly with acetaldehyde dehydrogenase and appears to be inactive when expressed without this dehydrogenase. The aldolase and dehydrogenase form a bifunctional enzyme, and there is evidence that the reactive acetaldehyde intermediate is passed between the two active sites via a channelling tunnel. the bifunctional enzyme catalyses the final two steps in the degradation of catechol, an intermediate in the degradation of aromatic compounds by many bacteria.
Reference protein: 4-hydroxy-2-oxovalerate aldolase, dmpG (P51016) of Pseudomonas sp. (strain CF600); Acetaldehyde dehydrogenase, dmpF (Q52060) of Pseudomonas sp. (strain CF600)
Reaction: (S)-4-hydroxy-2-oxopentanoate (CHEBI:73143) => pyruvate (CHEBI:15361) + acetaldehyde (CHEBI:15343)

Catalytic residues:
- Asp18 (Asp18 in PDB 1nvm chain A, CATH 3.20.20.70): metal ligand
- His200 (His200 in PDB 1nvm chain A, CATH 3.20.20.70): metal ligand
- His202 (His202 in PDB 1nvm chain A, CATH 3.20.20.70): metal ligand
- His21 (His21 in PDB 1nvm chain A, CATH 3.20.20.70): proton acceptor, proton donor
- Tyr291 (Tyr291 in PDB 1nvm chain A, CATH 1.10.8.60): proton acceptor, proton donor

Mechanism proposal 1 (rating 3 of 3): The proposed catalytic mechanism involves His 21 acting as a base to remove a proton from the 4-hydroxyl group. Concomitant cleavage of the C3-C4 bond leads to formation of acetaldehyde and the enolate of pyruvate. Accumulation of negative charge on the 2-carbonyl oxygen during formation of the enolate is stabilised by an Mn2+ ion. The enolate is protonated on C3 by Tyr 291 (which is later re-protonated by His 21) to form pyruvate, while the acetaldehyde is passed to the dehydrogenase active site via a tunnel. Access to this tunnel is proposed to be controlled by movements of Tyr 291 during the catalytic cycle.
Step 1. His 21 acts as a base and deprotonates the C4 hydroxyl group. The concomitant bond cleavage of the C3-C4 bond leads to the formation of acetaldehyde and the enolate of pyruvate.
Step 2. Tyr291 accepts a proton from His21.
Step 3. The enolate is then protonated by Tyr291 and pyruvate is released.
Chemical components: overall reactant used, overall product formed, native state of enzyme regenerated, assisted keto-enol tautomerisation, bimolecular elimination, proton transfer
References: Crystal structure of a bifunctional aldolase-dehydrogenase: Sequestering a reactive and volatile intermediate (PMID:12764229)
